Matrix Metalloproteinase Inhibitors
Mus musculus, Comparative Toxicogenomics Database, MeSH D061965

Interactions in context:
- Matrix Metalloproteinase Inhibitors inhibits the reaction [perfluorooctane sulfonic acid results in decreased expression of GJA1 protein] (PMID 27818224)
- Matrix Metalloproteinase Inhibitors inhibits the reaction [Mustard Gas results in increased expression of MMP9 mRNA] (PMID 32479919)
- Matrix Metalloproteinase Inhibitors inhibits the reaction [Mustard Gas results in increased expression of MMP9 protein] (PMID 32479919)
- Matrix Metalloproteinase Inhibitors inhibits the reaction [perfluorooctane sulfonic acid results in decreased expression of OCLN protein] (PMID 27818224)

Effects on cell and tissue processes:
- Matrix Metalloproteinase Inhibitors inhibits the reaction [perfluorooctane sulfonic acid results in decreased establishment of Sertoli cell barrier], in Sertoli Cells, Cells, Cultured (PMID 27818224)
- Matrix Metalloproteinase Inhibitors inhibits the reaction [Mustard Gas results in increased positive regulation of cellular extravasation], in Leukocytes, Skin (PMID 32479919)
- Matrix Metalloproteinase Inhibitors inhibits the reaction [Mustard Gas affects skin morphogenesis], in Skin (PMID 32479919)
